Compound: RCH2NH2
KEGG compound C00375

## Properties
  Formula: CH4NR

## Reactions
  RCH2NH2 + H2O + Oxygen <=> Aldehyde + Ammonia + Hydrogen peroxide (R01853, EC 1.4.3.21)
  RCH2NH2 + H2O + Acceptor <=> Aldehyde + Ammonia + Reduced acceptor (R01854)

## Comment
  Generic compound in reaction hierarchy

## Cross-references
  PubChem: 3665
  ChEBI: 17062 32877
